MNXR198038: (2E,6E)-farnesyl-diphosphate diphosphate-lyase (germacrene-C-forming)

Reaction: diphosphate (MNXM11) + germacrene C (MNXM1371849) = (2E,6E)-farnesyl diphosphate (MNXM1363833)
Mass and charge balanced.
Compounds:
- diphosphate (MNXM11; chebi:33019), HO7P2, charge -3, SMILES [H]OP(=O)([O-])OP(=O)([O-])[O-]
- germacrene C (MNXM1371849; chebi:61478), C15H24, charge 0, SMILES C/C1=C\C=C(\C(C)C)CC/C(C)=C/CC1
- (2E,6E)-farnesyl diphosphate (MNXM1363833; chebi:175763), C15H25O7P2, charge -3, SMILES CC(C)=CCC/C(C)=C/CC/C(C)=C/COP(=O)([O-])OP(=O)([O-])[O-]
EC numbers: 4.2.3.60 (germacrene C synthase)

The same reaction in each source database:
- KEGG R09624 ((2E,6E)-farnesyl-diphosphate diphosphate-lyase (germacrene-C-forming)): trans,trans-Farnesyl diphosphate <=> Germacrene C + Diphosphate
- Rhea 28302: (2E,6E)-farnesyl diphosphate = germacrene C + diphosphate
- ModelSEED rxn16466 ((2E,6E)-farnesyl-diphosphate diphosphate-lyase (germacrene-C-forming); R09624; germacrene C synthase): Farnesyldiphosphate = PPi + H+ + Germacrene C
